nucleolysin TIA-1/TIAR
KEGG ortholog K13201
Symbol: TIA1, TIAL1

Diseases
  Amyotrophic lateral sclerosis (ALS) (H00058)
  Distal myopathy (H00594)
  Welander distal myopathy (H01975)

Functional classification
  KEGG Orthology (KO) > Brite Hierarchies > Protein families: genetic information processing > Messenger RNA biogenesis
  KEGG Orthology (KO) > Brite Hierarchies > Protein families: genetic information processing > Spliceosome
  Messenger RNA biogenesis > Eukaryotic type > mRNA surveillance and transport factors > mRNA cycle factors > Stress granule specific factors
  Spliceosome > Other splicing related proteins > Spliceosome associated proteins (SAPs) > RNA binding proteins (RBPs)

Genes in model organisms
  Homo sapiens (human): TIA1, TIAL1
  Mus musculus (house mouse): Tia1, Tial1
  Drosophila melanogaster (fruit fly): CG34354, trv, Rox8
  Caenorhabditis elegans (nematode): tiar-1, tiar-2
  Saccharomyces cerevisiae (budding yeast): PUB1
  Arabidopsis thaliana (thale cress): UBP1B, UBP1A, AT3G14100
  Rattus norvegicus (rat): Tia1, Tial1
  Danio rerio (zebrafish): tia1l, tial1, tia1
  Oryza sativa japonica (Japanese rice): 4343900, OsJ_27962, 4350940

References
  Aznarez I et al. A systematic analysis of intronic sequences downstream of 5' splice sites reveals a widespread role for U-rich motifs and TIA1/TIAL1 proteins in alternative splicing regulation. Genome Res 18:1247-58 (2008) doi:10.1101/gr.073155.107
